MNXR206811: reaction in the MetaNetX namespace

Reaction: (S)-carnitine + R total Coenzyme A = R total carnitine + CoA
Not balanced or not checked.
Compounds:
- (S)-carnitine (MNXM1105736; chebi:11060), C7H15NO3, charge 0, SMILES C[N+](C)(C)C[C@@H](O)CC(=O)[O-]
- R total Coenzyme A (MNXM1563872; vmhM:Rtotalcoa), C22H31N7O17P3S*, charge -4, SMILES [*]C(=O)SCCNC(=O)CCNC(=O)[C@H](O)C(C)(C)COP(=O)([O-])OP(=O)([O-])OC[C@H]1O[C@@H](N2C=NC3=C(N)N=CN=C32)[C@H](O)[C@@H]1OP(=O)([O-])[O-]
- R total carnitine (MNXM1563873; vmhM:Rtotalcrn), C8H14NO4*, charge 0, SMILES [*]C(=O)O[C@H](CC(=O)[O-])C[N+](C)(C)C
- CoA (MNXM727276; chebi:57287), C21H32N7O16P3S, charge -4, SMILES CC(C)(COP(=O)([O-])OP(=O)([O-])OC[C@H]1O[C@@H](N2C=NC3=C2N=CN=C3N)[C@H](O)[C@@H]1OP(=O)([O-])[O-])[C@@H](O)C(=O)NCCC(=O)NCCS

The same reaction in each source database:
- VMH RTOTALCRNCPT1: L-Carnitine + R total Coenzyme A => Coenzyme A + R total carnitine
- VMH RTOTALCRNCPT2: Coenzyme A + R total carnitine => L-Carnitine + R total Coenzyme A
